Ethanol degradation in Equus caballus (Horse)

Class: Alcohol metabolism

Sub-pathway: acetate from ethanol
Step 2 of 2: Aldehyde dehydrogenase, mitochondrial, gene ALDH2, UniProt P12762, EC 1.2.1.19, 1.2.1.24, 1.2.1.3, 1.2.1.36, 1.2.1.46, 1.7.1.-
  an aldehyde + NAD(+) + H2O => a carboxylate + NADH + 2 H(+) [RHEA:16185]
  acetaldehyde + NAD(+) + H2O => acetate + NADH + 2 H(+) [RHEA:25294]
  3,4-dihydroxyphenylacetaldehyde + NAD(+) + H2O => 3,4-dihydroxyphenylacetate + NADH + 2 H(+) [RHEA:69080]
  4-aminobutanal + NAD(+) + H2O => 4-aminobutanoate + NADH + 2 H(+) [RHEA:19105]
  formaldehyde + NAD(+) + H2O => formate + NADH + 2 H(+) [RHEA:16425]
  acrolein + NAD(+) + H2O => acrylate + NADH + 2 H(+) [RHEA:69084]
  (E)-4-hydroxynon-2-enal + NAD(+) + H2O => (E)-4-hydroxynon-2-enoate + NADH + 2 H(+) [RHEA:67248]
  all-trans-retinal + NAD(+) + H2O => all-trans-retinoate + NADH + 2 H(+) [RHEA:42080]
  succinate semialdehyde + NAD(+) + H2O => succinate + NADH + 2 H(+) [RHEA:13217]
  propanal + NAD(+) + H2O => propanoate + NADH + 2 H(+) [RHEA:67256]
  malonaldehyde + NAD(+) + H2O => 3-oxopropanoate + NADH + 2 H(+) [RHEA:67252]
  (2E)-but-2-enal + NAD(+) + H2O => (2E)-2-butenoate + NADH + 2 H(+) [RHEA:87183]
  nitroglycerin + NADH => 1,2-dinitroglycerol + nitrite + NAD(+) [RHEA:80159]
  nitroglycerin + NADH => 1,3-dinitroglycerol + nitrite + NAD(+) [RHEA:80155]
  Location: Mitochondrion
  Function: Mitochondrial aldehyde dehydrogenase with broad substrate specificity which participates in the detoxification of ethanol-derived acetaldehyde and endogenous aldehydes, including those arising from lipid peroxidation. The reaction mechanism involves a nucleophilic attack on the aldehyde substrate, resulting in formation of a thiohemiacetal intermediate. Subsequent hydride transfer to NAD+, yields a thioester intermediate which is hydrolyzed to the carboxylic acid product through activation of a water molecule by the catalytic glutamate. In vivo, ALDH2 is required for the clearance of formaldehyde, a cytotoxic and carcinogenic endogenous metabolite that induces DNA damage. It also catalyzes the oxidation of 3,4-dihydroxyphenylacetaldehyde (DOPAL), a reactive intermediate of dopamine catabolism, to 3,4-dihydroxyphenylacetate (DOPAC) (By similarity). ALDH2 may also catalyze the oxidation of 4-aminobutanal (gamma-aminobutyraldehyde) to 4-aminobutanoate (GABA), representing an alternative route for GABA biosynthesis from polyamine catabolism (By similarity). In vitro, ALDH2 catalyzes the oxidation of acrolein, malondialdehyde, and 4-hydroxynonenal (4-HNE). It also exhibits esterase activity that is enhanced by NAD+ but does not require it, although the physiological relevance of this activity remains unclear (By similarity).
  Function: Also denitrates nitroglycerin, generating nitric oxide (NO) by a mechanism that remains incompletely understood.
  Evidence for the pathway: by similarity
